FTS-Hook-FHIP cargo adaptor complex, FHIP1B-HOOK1/3 variant
Organism: Homo sapiens
Complex Portal accession: CPX-2356
Also called: Fused toes homolog-Hook-FHIP complex; FHF complex

Adaptor complex required for dynein-dynactin-dependent retrograde intracellular transport, the formation of distinct cargo adaptor complex variants enable dynein to be linked to different cellular cargoes.

Gene Ontology: microtubule binding (GO:0008017); FHF complex (GO:0070695); dynein complex binding (GO:0070840); protein transport along microtubule (GO:0098840)

Components:
1. HOOK3 (Protein Hook homolog 3, UniProt Q86VS8)
2. FHIP1B (FHF complex subunit HOOK-interacting protein 1B, UniProt Q8N612)
3. AKTIP (AKT-interacting protein, UniProt Q9H8T0)
4. HOOK1 (Protein Hook homolog 1, UniProt Q9UJC3)

hu.MAP: huMAP3_03865.1
Evidence: biological system reconstruction evidence based on inference from background scientific knowledge used in manual assertion (ECO:0005547)
References: PMID 34882091, PMID 32073997